Ramipril Metabolism Pathway
Source: PathBank, through Pathway Commons. Organism: Homo sapiens.
Genes (0): 
Small molecules (2): ramipril; ramiprilat
These relations were computed from reaction records, so a cited paper may support only one of the underlying steps.

Network:
ramipril is used to produce ramiprilat.